Zinc Sulfate
organism not stated, Comparative Toxicogenomics Database, MeSH D019287

Zinc Sulfate results in increased expression of mRNA:
- MT1A (PMID 21883094)

Interactions in context:
- Zinc Sulfate inhibits the reaction [Copper Sulfate inhibits the reaction [[NR1H4 protein binds to RXRA protein] which binds to ABCB11 promoter]] (PMID 26241054)
- Zinc Sulfate inhibits the reaction [Guanosine 5'-O-(3-Thiotriphosphate) binds to GNAS protein] (PMID 15546818)
- Zinc Sulfate inhibits the reaction [Guanosine Diphosphate binds to GNAS protein] (PMID 15546818)
- Zinc Sulfate inhibits the reaction [Guanosine Triphosphate binds to GNAS protein] (PMID 15546818)
- PTEN mutant form inhibits the reaction [Zinc Sulfate results in increased expression of MT1A mRNA] (PMID 21883094)
- PTEN mutant form inhibits the reaction [Zinc Sulfate results in increased expression of MT2A mRNA] (PMID 21883094)
- Zinc Sulfate promotes the reaction [PTEN protein binds to MTF1 protein] (PMID 21883094)
- Zinc Sulfate inhibits the reaction [N,N,N',N'-tetrakis(2-pyridylmethyl)ethylenediamine results in decreased expression of UCHL1 mRNA] (PMID 18616865)
- Zinc Sulfate inhibits the reaction [N,N,N',N'-tetrakis(2-pyridylmethyl)ethylenediamine results in decreased expression of UCHL1 protein] (PMID 18616865)
